Tetrahydrofolate interconversion in Thioalkalivibrio sulfidiphilus (strain HL-EbGR7)

Class: One-carbon metabolism

Member: Bifunctional protein FolD, gene folD (Tgr7_0937), UniProt B8GNT6, EC 1.5.1.5, 3.5.4.9
  (6R)-5,10-methylene-5,6,7,8-tetrahydrofolate + NADP(+) = (6R)-5,10-methenyltetrahydrofolate + NADPH [RHEA:22812]
  (6R)-5,10-methenyltetrahydrofolate + H2O = (6R)-10-formyltetrahydrofolate + H(+) [RHEA:23700]
  Evidence for the pathway: by sequence model
